Organism: Bacillales
Source: RegPrecise 3
Regulator type: Transcription factor
Regulation mode: repressor
Genomes: Bacillus clausii KSM-K16 (6 genes); Oceanobacillus iheyensis HTE831 (7 genes); Bacillus subtilis subsp. subtilis str. 168 (5 genes); Geobacillus kaustophilus HTA426 (8 genes); Bacillus halodurans C-125 (12 genes); Bacillus licheniformis DSM 13 (10 genes); Bacillus pumilus SAFR-032 (5 genes); Paenibacillus sp. JDR-2 (3 genes); Bacillus amyloliquefaciens FZB42 (5 genes)
Most common sites: ACTTAGTTTAAATAATAAACAAACC, ACTTAGTTTATTTCATAAACAAACA, TGTTTGTCTACCGGTTAAACAAAGT, ACTTTGTTTGTTAGATAAACAAACA, ACTTTGTTTAACCGGTAGACAAACA, AGTTAGTTTGTTTGATCAACAAACT

Regulated gene orthologs, most conserved first:
- xylA (Xylose isomerase (EC 5.3.1.5)): 9 of 9 genomes (ABC0572, OB3119, BSU17600, GK1875, BH2757, BLi04048, BPUM_1829, Pjdr2_5159, RBAM_017350)
- xylB (Xylulose kinase (EC 2.7.1.17)): 9 of 9 genomes (ABC0573, OB3118, BSU17610, GK1874, BH2756, BLi04047, BPUM_1828, Pjdr2_5158, RBAM_017360)
- xylR (Transcriptional repressor of the xylose metabolism, ROK family): 8 of 9 genomes (OB3124, BSU17590, GK2422, BH2758, BLi04049, BPUM_1830, Pjdr2_5182, RBAM_017340)
- xynB (Beta-xylosidase (EC 3.2.1.37)): 5 of 9 genomes (OB3125, BSU17580, BH3683, BPUM_1831, RBAM_017330)
- galM (Aldose 1-epimerase (EC 5.1.3.3)): 3 of 9 genomes (ABC0574, GK1877, BH2755)
- xynP (Putative H+-xyloside symporter): 3 of 9 genomes (BSU17570, BPUM_1832, RBAM_017320)
- xylF (D-xylose ABC transporter (substrate-binding protein)): 1 of 9 genomes (GK1881)
- xylG (D-xylose ABC transporter (ATP binding protein)): 1 of 9 genomes (GK1880)
- xylH (D-xylose ABC transporter (permease)): 1 of 9 genomes (GK1879)
- GK1878 (Oxidoreductase): 1 of 9 genomes (GK1878)
- xynA (Endo-1,4-beta-xylanase A precursor (EC 3.2.1.8)): 1 of 9 genomes (BH2120)
- BH3678 (Two-component sensor histidine kinase): 1 of 9 genomes (BH3678)
- BH3679 (Two component transcriptional regulator, AraC family): 1 of 9 genomes (BH3679)
- BH3680 (Predicted beta-xyloside ABC transporter, substrate-binding component): 1 of 9 genomes (BH3680)
- BH3681 (Predicted beta-xyloside ABC transporter, permease component): 1 of 9 genomes (BH3681)
- BH3682 (Predicted beta-xyloside ABC transporter, ATP-binding component): 1 of 9 genomes (BH3682)
- BH3684 (Putative permease): 1 of 9 genomes (BH3684)
- gunA (Endoglucanase 4 precursor (EC 3.2.1.4)): 1 of 9 genomes (BLi01880)
- gunB (endoglucanase A (Endo-1,4-beta-glucanase A)(Cellulase A)( EC 3.2.1.4 )): 1 of 9 genomes (BLi01881)
- yurN (Possible alpha-xyloside ABC transporter, permease component): 1 of 9 genomes (BLi03541)
- yurM (Possible alpha-xyloside ABC transporter, permease component): 1 of 9 genomes (BLi03542)
- xylS (Alpha-glucosidase): 1 of 9 genomes (BLi03543)
- bglS (Beta-glucosidase (EC 3.2.1.21)): 1 of 9 genomes (BLi03544)

Regulog: XylR - Bacillales
Biological process: Xylose utilization
Effector: Xylose
Regulator family: ROK
